# References for The Plasmodium falciparum virulence factor trafficking system (PfVFTS) Family (TC 9.B.367)

Camus, D. and T.J. Hadley. (1985). A Plasmodium falciparum antigen that binds to host erythrocytes and merozoites. Science 230: 553-556.
Jaskiewicz, E., M. Jodłowska, R. Kaczmarek, and A. Zerka. (2019). Erythrocyte glycophorins as receptors for Plasmodium merozoites. Parasit Vectors 12: 317.
Knuepfer, E., M. Rug, N. Klonis, L. Tilley, and A.F. Cowman. (2005). Trafficking of the major virulence factor to the surface of transfected P. falciparum-infected erythrocytes. Blood 105: 4078-4087.